Glycan: (Glc)1 (GlcN)1 (Lgro-manHep)4
KEGG glycan G06023

[Properties]
- Mass: 1110
- Composition: (Glc)1 (GlcN)1 (Lgro-manHep)4

[Cross-references]
- CCSD
- GlyTouCan: G76324HR
- JCGGDB: JCGG-STR012110
